Organism: Homo sapiens
Source: CORUM
Purification: anti tag coimmunoprecipitation
Reference: PMID 10644755

Subunits (4):
- BTRC (beta-transducin repeat containing E3 ubiquitin protein ligase): F-box/WD repeat-containing protein 1A
- CUL1 (cullin 1): Cullin-1
- NFKBIA (NFKB inhibitor alpha): NF-kappa-B inhibitor alpha
- SKP1 (S-phase kinase associated protein 1): S-phase kinase-associated protein 1

Complex: Ubiquitin E3 ligase (NFKBIA, BTRC, CUL1, SKP1A)
Ubiquitin E3 ligases covalently attach ubiquitin to a lysine residue on a target protein. Polyubiquitination marks proteins for degradation by the proteasome. Ubiquitination-dependent destruction of NF-kappa-B inhibitor alpha is mediated by ubiquitin E3 ligases containing heterdimers and homodimers of beta-TrCP1 (BTRC) and beta-TrCP2 (FBXW11).
Functions: ubiquitin-dependent protein catabolic process; protein ubiquitination; proteasome-mediated ubiquitin-dependent protein catabolic process
